MNXR180320: TR_met43_c_m

Reaction: 3-hydroxypropanoyl-CoA [side 1] = 3-hydroxypropanoyl-CoA [side 2]
Mass and charge balanced. Transport between compartments.
Compounds:
- 3-hydroxypropanoyl-CoA (MNXM1363894; chebi:58528), C24H36N7O18P3S, charge -4, SMILES CC(C)(COP(=O)([O-])OP(=O)([O-])OC[C@H]1O[C@@H](N2C=NC3=C2N=CN=C3N)[C@H](O)[C@@H]1OP(=O)([O-])[O-])[C@@H](O)C(=O)NCCC(=O)NCCSC(=O)CCO

The same reaction in each source database:
- ModelSEED rxn33473 (TR_met43_c_m): 3-Hydroxypropanoyl-CoA [inside] = 3-Hydroxypropanoyl-CoA [outside]
